Reaction: 3alpha,21-dihydroxy-5alpha-pregnane-20-one [side 1] = 3alpha,21-dihydroxy-5alpha-pregnane-20-one [side 2]
Mass and charge balanced. Transport between compartments.

The same reaction in each source database:
- BiGG: 21-hydroxyallopregnanolone [model boundary] = 21-hydroxyallopregnanolone [extracellular]

Names: Exchange of 21-Hydroxyallopregnanolone

Source identifiers: BiGG EX_CE5072_e
MetaNetX MNXR156445
